One subsystem of iAM_Pc455, a genome-scale metabolic model of Plasmodium cynomolgi strain B: 1 reaction and 3 genes.
The model file names no subsystems; reactions are grouped by the subsystem or pathway that their identifiers have in BiGG, VMH, KEGG or MetaCyc, so a group may be only a fragment of its pathway.

1. Succinate dehydrogenase (ubiquinone)
   Ubiquinone-8 + Succinate <=> Fumarate + Ubiquinol-8  (mitochondria)
   Genes: PCYB_062870 and PCYB_143960 and PCYB_114580

Subsystem: TCA cycle;Oxidative phosphorylation